Pathway: L-asparagine biosynthesis
Organism: Saccharomyces cerevisiae (strain ATCC 204508 / S288c) (Baker's yeast)

Class: Amino-acid biosynthesis

Sub-pathway: L-asparagine from L-aspartate (L-Gln route)
Step 1 of 1: Asparagine synthetase [glutamine-hydrolyzing] 1, gene ASN1 (YPR145W), UniProt P49089, EC 6.3.5.4
  L-aspartate + L-glutamine + ATP + H2O = L-asparagine + L-glutamate + AMP + diphosphate + H(+) [RHEA:12228]
Step 1 of 1: Asparagine synthetase [glutamine-hydrolyzing] 2, gene ASN2 (YGR124W), UniProt P49090, EC 6.3.5.4
  L-aspartate + L-glutamine + ATP + H2O = L-asparagine + L-glutamate + AMP + diphosphate + H(+) [RHEA:12228]
